Gabrg2 (MGI:MGI:95623)
GO-CAM causal activity model. Organism: Mus musculus.

Annotated activities:
- Gabrg2 has GABA-A receptor activity [PMID 12574411]
- Gabrg2 acts causally upstream of or within adult behavior [PMID 15850489]
- Gabrg2 acts causally upstream of or within gamma-aminobutyric acid signaling pathway [PMID 12574411]
- Gabrg2 acts causally upstream of or within chemical synaptic transmission [PMID 12574411]
- Gabrg2 acts causally upstream of or within post-embryonic development [PMID 15850489]
- Gabrg2 has protein binding; input Ppp3ca [PMID 12574411]
Other statements:
- Gabrg2 (located in axon) [PMID 9682826]
- Gabrg2 (located in inhibitory synapse) [GO_REF:0000008]